Pathway: N-acetylneuraminate degradation
Organism: Lactobacillus delbrueckii subsp. bulgaricus (strain ATCC BAA-365 / Lb-18)

Class: Amino-sugar metabolism

Sub-pathway: D-fructose 6-phosphate from N-acetylneuraminate
Step 5 of 5: Glucosamine-6-phosphate deaminase, gene nagB (LBUL_2010), UniProt Q047I3, EC 3.5.99.6
  alpha-D-glucosamine 6-phosphate + H2O = beta-D-fructose 6-phosphate + NH4(+) [RHEA:12172]
  Function: Catalyzes the reversible isomerization-deamination of glucosamine 6-phosphate (GlcN6P) to form fructose 6-phosphate (Fru6P) and ammonium ion.
  Evidence for the pathway: by sequence model
